Reaction: D-glucose + D-glucose 6-phosphate = D-cellobiose + H2O
Not balanced or not checked.
Compounds:
- D-glucose (MNXM1364061; chebi:4167), C6H12O6, charge 0, SMILES OC[C@H]1OC(O)[C@H](O)[C@@H](O)[C@@H]1O
- D-glucose 6-phosphate (MNXM1364111; chebi:61548), C6H11O9P, charge -2, SMILES O=P([O-])([O-])OC[C@H]1OC(O)[C@H](O)[C@@H](O)[C@@H]1O
- D-cellobiose (MNXM726888; chebi:17057), C12H22O11, charge 0, SMILES OC[C@H]1O[C@@H](O[C@H]2[C@H](O)[C@@H](O)C(O)O[C@@H]2CO)[C@H](O)[C@@H](O)[C@@H]1O
- H2O (WATER; mnx:WATER), H2O, charge 0, SMILES [H]O[H]

The same reaction in each source database:
- BiGG: D-Glucose 6-phosphate + D-Glucose = H2O H2O + Cellobiose

Names: Beta-glucoside kinase

Source identifiers: BiGG BGLK_1
MetaNetX MNXR154862
